MNXR103701: RE2596

Reaction: Xanthurenate-8-O-beta-D-glucoside (MNXM1104908) + L-glutamate (MNXM741173) + H2O (WATER) = 2-oxoglutarate (MNXM1368744) + 3-hydroxykynurenine-O-beta-D-glucoside (MNXM163184) + H(+) (MNXM1)
Mass and charge balanced.
Compounds:
- Xanthurenate-8-O-beta-D-glucoside (MNXM1104908; chebi:179661), C16H17NO9, charge 0, SMILES O=C(O)C1=CC(=O)C2=CC=CC(O[C@@H]3O[C@H](CO)[C@H](O)[C@H](O)[C@@H]3O)=C2N1
- L-glutamate (MNXM741173; chebi:29985), C5H8NO4, charge -1, SMILES [NH3+][C@@H](CCC(=O)[O-])C(=O)[O-]
- H2O (WATER; mnx:WATER), H2O, charge 0, SMILES [H]O[H]
- 2-oxoglutarate (MNXM1368744; chebi:16810), C5H4O5, charge -2, SMILES O=C([O-])CCC(=O)C(=O)[O-]
- 3-hydroxykynurenine-O-beta-D-glucoside (MNXM163184; biggM:CE2095), C16H22N2O9, charge 0, SMILES NC1=C(C(=O)C[C@@H]([NH3+])C(=O)[O-])C=CC=C1O[C@H]1O[C@@H](CO)[C@@H](O)[C@@H](O)[C@H]1O
- H(+) (MNXM1; mnx:PROTON), H, charge 1, SMILES [H+]

The same reaction in each source database:
- BiGG RE2596C (RE2596): L-Glutamate + H2O H2O + Xanthurenate-8-O-beta-D-glucoside = 2-Oxoglutarate + 3-hydroxykynurenine-O-beta-D-glucoside
- VMH RE2596C: 2-Oxoglutarate + 3-hydroxykynurenine-O-beta-D-glucoside => Water + L-glutamate + xanthurenate-8-O-beta-D-glucoside
